Automatic matches of the figure's words to Homo sapiens gene names (unchecked): AR, TLR4, MYD88, S100A8, BAX

Caption: A schematic representation of the potential of the SA8-E6-12 antibody cocktail to modulate immune responses activated by S100A8. S100A8 interacts with TLR4 and activates the NF-κB signaling pathway, resulting in upregulation of inflammatory cytokines like TNF-α, IL-1β, IL-6, and IL-8. The expression of cytokines can induce the expression of secondary response genes and activate intrinsic apoptosis signaling pathways, leading to upregulation of the caspase-8-caspase-3 axis. In addition, S100A8 can lead to activation of extrinsic apoptosis signaling pathways, upregulating the Bax-caspase 3 axis. On the other hand, treatment with the anti-S100A8 antibody cocktail SA8-E6-12 modulates the negative effects of S100A8 by suppressing S100A8-triggered inflammatory pathways, and inhibiting apoptosis via inactivating the caspase cascades. Notes: the red arrows indicate enhancing actions induced by S100A8, and the green lines indicate inhibitory actions of SA8-E6-12. Bax: Bcl-2-associated X protein; Bcl-2: B-cell lymphoma 2; Cas-3: Caspase-3; Cas-7: Caspase-7; Cas-8: Caspase-8; Cas-9: Caspase-9; IL-6: interleukin-6; IL-8: interleukin-8; IL-1β: interleukin-1β; MAPK: mitogen-activated protein kinase; NF-κB: nuclear factor kappa B; TLR4: Toll-like receptor 4; TNF-α: tumor necrosis factor α
Paper: Development of novel neutralizing single-chain fragment variable antibodies against S100A8. Hamideh Raeisi, et al. Sci Rep. 2025;15(NA). PMC11993743, F9
Pathway figure: The potential of the SA8-E6-12 antibody cocktail to modulate immune responses activated by S100A8
